Caption: The degradation of excessive or non-functional ribosome proteins and rRNA. A: Ribosomes are assembled by rRNA and RPs following strict proportion. If certain stimuli impair ribosome synthesis process, RPs or rRNA will be overproduced disproportionately. B: The excessive or non-functional rRNA degradation pathways include Dim1p pathway, nuclear exosome pathway, TRAMP pathway, and NRD pathway. C: The excessive RPs degradation pathways include directly proteasomal degradation pathway, ERISQ pathway, and UBE2O pathway. Abbreviation: RPs: ribosomal proteins; TRAMP: TRf4/5-Air1/2-Mtr4 polyadenylation; NRD: nonfunctional rRNA decay; ERISQ: excess ribosomal protein quality control; UBE2O: ubiquitin conjugating enzyme E2O.
Paper: Eukaryotic ribosome quality control system: a potential therapeutic target for human diseases. Peng-yue Zhao, et al. Int J Biol Sci. 2022;18(6):2497-2514. PMC8990456, F4
Pathway figure: Eukaryotic ribosome quality control system: a potential therapeutic target for human diseases
